Col4a2: innate immunity interactions
Curated in InnateDB. Organism: Mus musculus.

- Eed interacts with Col4a2 (physical association). coimmunoprecipitation, stem cell, embryo, PMID 24457600; affinity chromatography technology, PMID 24457600